SynGO synapse annotation of Nrxn3
Organism: Mus musculus
Type: Gene Ontology causal activity model
Rationale: Studying excitatory hippocampal synapses, Fig. 2 shows that mEPSC amplitude is reduced upon neurexin-3ab deletion in neurons cultured from the hippocampus. Using cultured KO neurons, Fig. 3 shows that presynaptic neurexin-3ab deletion caused a selective trans-synaptic downregulation of postsynaptic AMPA-type glutamate receptors. Fig. 5 supports that presynaptic deletion of neurexin-3ab in vivo at CA1-subiculum synapses impairs postsynaptic AMPAR-mediated responses. No change in presynaptic release was observed.. Experimental description: Conditional KO mice were studied
Gene products: Nrxn3

Annotated activities:
1. activity of Nrxn3 [cell-based assay, confocal microscopy, electrophysiology assay, knockout: PMID 26030848]
   part of: trans-synaptic signaling (occurs in glutamatergic synapse (part of hippocampal formation)) [PMID 26030848]